MNXR200550: reaction in the MetaNetX namespace

Reaction: D-alanine (MNXM1105731) [side 1] + a peptidoglycan tripeptide crosslinked to murein lipoprotein (MNXM1136047) [side 1] = a peptidoglycan internal segment with (L-alanyl-gamma-D-glutamyl-meso-2,6-diaminopimeloyl-D-alanine) tetrapeptide (MNXM147999) [side 1] + a murein lipoprotein (MNXM1563175) [side 2]
Mass and charge balanced. Transport between compartments.
Compounds:
- D-alanine (MNXM1105731; chebi:57416), C3H7NO2, charge 0, SMILES C[C@@H]([NH3+])C(=O)[O-]
- a peptidoglycan tripeptide crosslinked to murein lipoprotein (MNXM1136047; metacycM:CPD0-1171), C42H65N9O22*4, charge -2, SMILES [*]N[C@H]([*])C(=O)N[C@H](CCCCNC(=O)[C@H](CCC[C@@H]([NH3+])C(=O)[O-])NC(=O)CC[C@@H](NC(=O)[C@H](C)NC(=O)[C@@H](C)O[C@@H]1[C@@H](NC(C)=O)[C@@H](O[*])O[C@H](CO)[C@H]1O[C@@H]1O[C@H](CO)[C@@H](O[*])[C@H](O)[C@H]1NC(C)=O)C(=O)[O-])C(=O)[O-]
- a peptidoglycan internal segment with (L-alanyl-gamma-D-glutamyl-meso-2,6-diaminopimeloyl-D-alanine) tetrapeptide (MNXM147999; metacycM:CPD-17931), C37H57N7O21*2, charge -2, SMILES [*]O[C@@H]1O[C@H](CO)[C@@H](O[C@@H]2O[C@H](CO)[C@@H](O[*])[C@H](O)[C@H]2NC(C)=O)[C@H](O[C@H](C)C(=O)N[C@@H](C)C(=O)N[C@H](CCC(=O)N[C@@H](CCC[C@@H]([NH3+])C(=O)[O-])C(=O)N[C@H](C)C(=O)[O-])C(=O)[O-])[C@H]1NC(C)=O
- a murein lipoprotein (MNXM1563175; metacycM:a-murein-lipoprotein), C8H15N3O3*2, charge 0, SMILES [*]N[C@@H]([*])C(=O)N[C@@H](CCCC[NH3+])C(=O)[O-]

The same reaction in each source database:
- MetaCyc RXN0-5401: a murein lipoprotein [CCO-MEMBRANE] + a peptidoglycan internal segment with (L-alanyl-gamma-D-glutamyl-meso-2,6-diaminopimeloyl-D-alanine) tetrapeptide [inside] => a peptidoglycan tripeptide crosslinked to murein lipoprotein [inside] + D-alanine [inside]
